BirA regulon
Shewanella woodyi ATCC 51908, RegPrecise 3

Biological process: Biotin biosynthesis
Effector: Biotin
Regulator family: BirA
Regulator locus tag: Swoo_4706
Regulog: BirA - Shewanellaceae
Regulator type: Transcription factor
Regulation mode: repressor
Size: 5 genes in 2 operons
Method: comparative genomics reconstruction; positions are relative to the first gene's start codon

Regulated operons:
- bioB-bioF-bioC-bioD. Site: TAGTAAACC-(15)-CGTTGACAG at -99 (score 8). Genes: bioB (Swoo_1866): Biotin synthase (EC 2.8.1.6); bioF (Swoo_1867): 8-amino-7-oxononanoate synthase (EC 2.3.1.47); bioC (Swoo_1868): Biotin synthesis protein bioC; bioD (Swoo_1869): Dethiobiotin synthetase (EC 6.3.3.3).
- bioA. Site: CTGTCAACG-(15)-GGTTTACTA at -44 (score 8). Genes: bioA (Swoo_1865): Adenosylmethionine-8-amino-7-oxononanoate aminotransferase (EC 2.6.1.62).
